Pathway: 2-deoxy-D-ribose 1-phosphate degradation
Organism: Thermococcus gammatolerans (strain DSM 15229 / JCM 11827 / EJ3)

Class: Carbohydrate degradation

Sub-pathway: D-glyceraldehyde 3-phosphate and acetaldehyde from 2-deoxy-alpha-D-ribose 1-phosphate
Step 2 of 2: Deoxyribose-phosphate aldolase, gene deoC (TGAM_0176), UniProt C5A366, EC 4.1.2.4
  2-deoxy-D-ribose 5-phosphate = D-glyceraldehyde 3-phosphate + acetaldehyde [RHEA:12821]
  Location: Cytoplasm
  Evidence for the pathway: by sequence model
